Bll2166 regulon
Rhizobium sp. NGR234, RegPrecise 3

Regulator family: LysR
Regulator locus tag: NGR_a02420
Regulog: Bll2166 - Rhizobiales
Regulator type: Transcription factor
Size: 10 genes in 2 operons
Method: comparative genomics reconstruction; positions are relative to the first gene's start codon

Regulated operons:
Operon blr2167-tktA-tktB-blr2170-blr2171-NGR_a02480-NGR_a02490-NGR_a02500-NGR_a02510
  Site: AGTGAATCAGATTCACC at -141 (score 5.7)
  blr2167 (NGR_a02430): putative short chain dehydrogenase/reductase
  tktA (NGR_a02440): Transketolase, N-terminal section (EC 2.2.1.1)
  tktB (NGR_a02450): Transketolase, C-terminal section (EC 2.2.1.1)
  blr2170 (NGR_a02460): putative TRAP-type C4-dicarboxylate transport system, periplasmic component
  blr2171 (NGR_a02470): TRAP-type C4-dicarboxylate transport system, large permease component
  NGR_a02480: probable ABC transporter ATP-binding protein
  NGR_a02490: probable ABC transporter permease
  NGR_a02500: probable ABC transporter periplasmic binding protein
  NGR_a02510: hypothetical 33.9 kd protein
Operon bll2166
  Site: GGTGAATCTGATTCACT at -23 (score 5.7)
  bll2166 (NGR_a02420): Transcriptional regulator, LysR family
